MNXR155666: Beta alanine beta alanine dipeptidase

Reaction: Beta alanyl beta alanine + H2O = 2 D-alanine
Not balanced or not checked.

The same reaction in each source database:
- BiGG DALADALAD (Beta alanine beta alanine dipeptidase): 2 D-Alanine = H2O H2O + Beta alanyl beta alanine
